Reaction: 3-Methyl-beta-keto-L-tyrosyl-[pcp] <-> 2-Hydroxy-3-methyl-beta-keto-L-tyrosyl-[pcp] (SABIO-RK)